A compound

Properties:
Formula: CH4N2O
Exact mass: 60.0324
Mol weight: 60.06

Reactions:
this compound + H2O <=> CO2 + 2 Ammonia (R00131, EC 3.5.1.5)
L-Arginine + H2O <=> L-Ornithine + this compound (R00551, EC 3.5.3.1)
ATP + this compound + HCO3- <=> ADP + Orthophosphate + Urea-1-carboxylate (R00774, EC 6.3.4.6)
Guanidinoacetate + H2O <=> Glycine + this compound (R00775, EC 3.5.3.2)
(S)-Ureidoglycolate <=> Glyoxylate + this compound (R00776, EC 4.3.2.3)
N-Amidino-L-aspartate + H2O <=> L-Aspartate + this compound (R00777, EC 3.5.3.14)
this compound <=> Cyanamide + H2O (R00778, EC 4.2.1.69)
3-Guanidinopropanoate + H2O <=> beta-Alanine + this compound (R00913, EC 3.5.3.17)
Agmatine + H2O <=> Putrescine + this compound (R01157, EC 3.5.3.11)
Agmatine + this compound <=> Arcaine + H2O (R01418, EC 3.5.3.20)
Creatine + H2O <=> Sarcosine + this compound (R01566, EC 3.5.3.3)
Methylguanidine + H2O <=> Methylamine + this compound (R01589, EC 3.5.3.16)
4-Guanidinobutanoate + H2O <=> 4-Aminobutanoate + this compound (R01990, EC 3.5.3.7)
Allantoate + H2O <=> (S)-Ureidoglycolate + this compound (R02422, EC 3.5.3.4)
D-Arginine + H2O <=> D-Ornithine + this compound (R02458, EC 3.5.3.10)
5-Amino-2-oxopentanoic acid + this compound <=> 5-Guanidino-2-oxopentanoate + H2O (R03250)
5-Methylbarbiturate + 2 H2O <=> Methylmalonate + this compound (R03870, EC 3.5.2.1)
Guanidinoproclavaminic acid + H2O <=> Proclavaminic acid + this compound (R05357, EC 3.5.3.22)
3-Oxo-3-ureidopropanoate + H2O <=> Malonate + this compound (R07629, EC 3.5.1.95)
N1-(3-Aminopropyl)agmatine + H2O <=> Spermidine + this compound (R10347, EC 3.5.3.24)
3-Oxo-3-ureidoisobutyrate + H2O <=> Methylmalonate + this compound (R10778, EC 3.5.1.95)
this compound + 2 H2O <=> HCO3- + 2 Ammonia (R13420, EC 3.5.1.5)
this compound + H2O <=> Carbamate + Ammonia (R13421, EC 3.5.1.5)

Pathways:
Arginine biosynthesis (map00220)
Purine metabolism (map00230)
Pyrimidine metabolism (map00240)
Arginine and proline metabolism (map00330)
Biotin metabolism (map00780)
Atrazine degradation (map00791)
Metabolic pathways (map01100)
Biosynthesis of secondary metabolites (map01110)
Microbial metabolism in diverse environments (map01120)
ABC transporters (map02010)
Epithelial cell signaling in Helicobacter pylori infection (map05120)

Modules:
Urea cycle (M00029)
Purine degradation, xanthine => this compound (M00546)

Networks:
Urea cycle (nt06010)

Name of this compound: Urea
KEGG compound C00086
Also called: Carbamide

Comment:
Same as: D00023

Cross-references:
CAS: 57-13-6
PubChem: 3386
ChEBI: 16199
KNApSAcK: C00007314
PDB-CCD: URE[PDBj]
J-GLOBAL: J2.322A
